Causal activity model. Organism: Saccharomyces cerevisiae S288C.

1. , enabled by LYS1 [PMID 17002315]
   L-lysinium(1+) + acetyl-CoA(4-) => hydron + coenzyme A(4-) + N(6)-acetyl-L-lysine zwitterion [GO_REF:0000123]
   occurs in: cytosol [GO_REF:0000123]
   part of: L-lysine catabolic process [GO_REF:0000123]
2. 
   2-oxoglutarate(2-) + N(6)-acetyl-L-lysine zwitterion => L-glutamate(1-) + 6-acetamido-2-oxohexanoate [GO_REF:0000123]
   occurs in: cytosol [GO_REF:0000123]
   part of: L-lysine catabolic process [GO_REF:0000123]
3. 
   water + NAD(1-) + 6-acetamido-2-oxohexanoate => hydron + carbon dioxide + NADH(2-) + 5-acetamidopentanoate [GO_REF:0000123]
   occurs in: cytosol [GO_REF:0000123]
   part of: L-lysine catabolic process [GO_REF:0000123]
4. 
   water + 5-acetamidopentanoate => acetate + 5-aminopentanoic acid zwitterion [GO_REF:0000123]
   occurs in: cytosol [GO_REF:0000123]
   part of: L-lysine catabolic process [GO_REF:0000123]
5. 5-aminovalerate:2-oxoglutarate transaminase activity
   2-oxoglutarate(2-) + 5-aminopentanoic acid zwitterion => 5-oxopentanoate + L-glutamate(1-) [GO_REF:0000123]
   occurs in: cytosol [GO_REF:0000123]
   part of: L-lysine catabolic process [GO_REF:0000123]
6. glutarate-semialdehyde dehydrogenase (NADP+) activity
   water + 5-oxopentanoate + NAD(1-) => hydron + glutarate(2-) + NADH(2-) [GO_REF:0000123]
   occurs in: cytosol [GO_REF:0000123]
   part of: L-lysine catabolic process [GO_REF:0000123]

Gene products: LYS1

Model: L-lysine degradation III